Organism: Salmonella heidelberg (strain SL476)

Sub-pathway: (R)-pantoate from 3-methyl-2-oxobutanoate
Step 1 of 2: 3-methyl-2-oxobutanoate hydroxymethyltransferase, gene panB (SeHA_C0214), UniProt B4TK05, EC 2.1.2.11
  (6R)-5,10-methylene-5,6,7,8-tetrahydrofolate + 3-methyl-2-oxobutanoate + H2O = 2-dehydropantoate + (6S)-5,6,7,8-tetrahydrofolate [RHEA:11824]
  Cofactors: Mg(2+)
  Location: Cytoplasm
  Evidence for the pathway: by sequence model

Sub-pathway: beta-alanine from L-aspartate
Step 1 of 1: Aspartate 1-decarboxylase, gene panD (SeHA_C0212), UniProt B4TK03, EC 4.1.1.11
  L-aspartate + H(+) = beta-alanine + CO2 [RHEA:19497]
  Cofactors: pyruvate
  Location: Cytoplasm
  Evidence for the pathway: by sequence model

Sub-pathway: (R)-pantothenate from (R)-pantoate and beta-alanine
Step 1 of 1: Pantothenate synthetase, gene panC (SeHA_C0213), UniProt B4TK04, EC 6.3.2.1
  (R)-pantoate + beta-alanine + ATP = (R)-pantothenate + AMP + diphosphate + H(+) [RHEA:10912]
  Location: Cytoplasm
  Evidence for the pathway: by sequence model

Pathway: (R)-pantothenate biosynthesis (cofactor biosynthesis) in Salmonella heidelberg (strain SL476).
